A compound

Properties:
Formula: C11H15NO
Exact mass: 177.1154
Mol weight: 177.24

Classification:
Narcotics and psychotropics in Japan [br08308.html] > Narcotics by Cabinet Order Article 1 (163 substances)

Name of this compound: 3-Methylmethcathinone
KEGG compound C22828
Also called: 2-Methylamino-1-(3-methylphenyl)propan-1-one

Cross-references:
CAS: 1246816-62-5
PubChem: 497620183
